Organism: Aspergillus aculeatus ATCC 16872
Core enzymes: chimeric TS

Genes, in cluster order
- vrcA (ASPACDRAFT_31194; XP_020054773.1; 710 aa, -): terpene synthase VrcA
- vrcB (ASPACDRAFT_53318; XP_020054772.1; 547 aa, +): cytochrome P450 monooxygenase VrcB
- vrcC (ASPACDRAFT_61942; XP_020054771.1; 1413 aa, +): ABC transporter VrcC

References: PMID 38261827, doi:10.1016/j.apsb.2023.08.025

The cluster makes variecolin (FunBGCs FBGC00031).